Type: protein
Organism: Homo sapiens

Curated causal relations that act on it:
Ub:E2 (complex: E2 conjugating enzyme, Ubiquitin) up-regulates the activity of [this protein] by ubiquitination.
  Evidence (PMID 34199813; Homo sapiens): The ubiquitination process is mediated sequentially by three classes of enzymes consisting of a Ub-activating enzyme E1, a Ub-conjugating enzyme E2, and a Ub ligase E3. Ub is first activated by E1 in an adenosine 5′-triphosphate (ATP)-dependent manner t

Regulated entity: RNF39
Identifier: Q9H2S5
Protein name: RING finger protein 39